Pathway figure: Enrichment of TGF-beta signaling pathway
Paper: A Drosophila systems model of pentylenetetrazole induced locomotor plasticity responsive to antiepileptic drugs. Farhan Mohammad, et al. BMC Syst Biol. 2009;3:11-11. PMC2657775, F7
Possible Homo sapiens genes, matched automatically to the figure's text: SMAD4, IFNG, SMAD2, DAXX, RHOA, NODAL

Caption: Enrichment of TGF-beta signaling pathway. Pink boxes indicate CG7583 extended network genes that overrepresent one or more GO processes. For details, see text.
